Ligand: cintirorgon
Type: synthetic organic

Targets:
- RAR-related orphan receptor-γ [RORC] (agonist; pEC50 6.3; human)